# Glucoconringiin
KEGG compound C08408
Also called: 2-Hydroxy-2-methylpropyl glucosinolate

Properties
  Formula: C11H21NO10S2
  Exact mass: 391.0607
  Mol weight: 391.42

Classification
  Phytochemical compounds > Amino acid related compounds > Glucosinolates > Glucosinolates derived from leucine

Cross-references
  CAS: 28463-28-7
  PubChem: 10604
  KNApSAcK: C00001469
  NIKKAJI: J1.240.474C
